MNXR120563: sn-1 acyl-lipid omega-3 desaturase (ferredoxin)

Reaction: 2 a reduced ferredoxin [iron-sulfur] cluster + 2 H(+) + a 1-gamma-linolenoyl 2-acyl-[glycerolipid] + O2 = 2 an oxidized ferredoxin [iron-sulfur] cluster + a 1-stearidonoyl 2-acyl-[glycerolipid] + 2 H2O
Mass and charge balanced.
EC numbers: 1.14.19.36 (sn-1 acyl-lipid omega-3 desaturase (ferredoxin))

The same reaction in each source database:
- MetaCyc RXN-16993: a 1-gamma-linolenoyl 2-acyl-[glycerolipid] + dioxygen + 2 a reduced ferredoxin [iron-sulfur] cluster + 2 H+ = a 1-stearidonoyl 2-acyl-[glycerolipid] + 2 H2O + 2 an oxidized ferredoxin [iron-sulfur] cluster
